SynGO synapse annotation of Git2
Organism: Mus musculus
Type: Gene Ontology causal activity model
Rationale: Immunohistochemical (IHC) staining on the P18-21 calyx of Held shows GIT2 and VLGUT1 co-localize (Figure S1b). Experimental description: Authors don't explicitly mention the species used in imaging assays at Figure S1, but all experiments are done in mice (from M&M). Abstract mentions mouse explicitly; "Here, we demonstrate that presynaptic deletion of the two G protein-coupled receptor kinase-interacting proteins (GITs), GIT1 and GIT2, at the mouse calyx of Held leads to a large increase in AP-evoked release with no change in the readily releasable pool size." antibody: monoclonal Mouse anti-GIT2, N83/48, NeuroMab
Gene products: Git2

Annotated activities:
1. activity of Git2 [confocal microscopy, immunodetection assay: PMID 26637799]
   occurs in: presynapse (part of calyx of Held) [PMID 26637799]